Reaction: 15-cis-phytoene:plastoquinone oxidoreductase
KEGG reaction R04786

## Equation
all-trans-Phytoene + Acceptor <=> all-trans-Phytofluene + Reduced acceptor

## Compounds
Acceptor (C00028)
Reduced acceptor (C00030)
all-trans-Phytoene (C05413, C40H64)
all-trans-Phytofluene (C05414, C40H62)

## Substrate-product pairs
all-trans-Phytoene / all-trans-Phytofluene (RC01214)

## Pathways
Carotenoid biosynthesis (map00906)

## Enzymes
15-cis-phytoene desaturase (EC 1.3.5.5)

## Orthologs
15-cis-phytoene desaturase (PDS, crtP, K02293): Arabidopsis PDS3

## Comment
phytoene dehydrogenase, phytoene desaturase(CrtI,Al-1,CrtP/pds)
